Text mining of the figure suggests these Homo sapiens genes: APC, JUN, RHO, GRB2, MTOR

Caption: Illustration of the WNT signaling pathway on the left and the TGF-beta signaling pathway on the right
Paper: WNT and TGF-Beta Pathway Alterations in Early-Onset Colorectal Cancer Among Hispanic/Latino Populations. Cecilia Monge, et al. Cancers (Basel). 2024 Dec;16(23). PMC11639970, F1
Pathway figure: WNT and TGF-Beta Pathway Alterations in Early-Onset Colorectal Cancer Among Hispanic/Latino Populations
